Ortholog: cadherin 7, type 2
KEGG ortholog K06799
Symbol: CDH7

Pathways:
  Cadherin signaling (map04519)

Functional classification:
  KEGG Orthology (KO) > Brite Hierarchies > Protein families: signaling and cellular processes > Cell adhesion molecules
  Cell adhesion molecules > Cadherins > Major cadherins

Genes in model organisms:
  Homo sapiens (human): CDH7
  Mus musculus (house mouse): Cdh7
  Rattus norvegicus (rat): Cdh7
  Danio rerio (zebrafish): cdh7a

References:
  Shimoyama Y et al. Identification of three human type-II classic cadherins and frequent heterophilic interactions between different subclasses of type-II classic cadherins. Biochem J 349:159-67 (2000) doi:10.1042/bj3490159
  Potter E et al. The cadherin-catenin system: implications for growth and differentiation of endocrine tissues. Endocr Rev 20:207-39 (1999) doi:10.1210/edrv.20.2.0362
  Stemmler MP. Cadherins in development and cancer. Mol Biosyst 4:835-50 (2008) doi:10.1039/b719215k
